MNXR154236: Acyl CoA dehydrogenase Phenylhexanoyl CoA

Reaction: Phenyl hexa 2 enoyl CoA (MNXM1094000) + FADH2 (MNXM1105762) = Phenyl Hexanoyl CoA Phe C160CoA (MNXM1094001) + FAD (MNXM1364149)
Not balanced or not checked.
Compounds:
- Phenyl hexa 2 enoyl CoA (MNXM1094000; biggM:phxa2coa)
- FADH2 (MNXM1105762; chebi:58307), C27H33N9O15P2, charge -2, SMILES CC1=CC2=C(C=C1C)N(C[C@H](O)[C@H](O)[C@H](O)COP(=O)([O-])OP(=O)([O-])OC[C@H]1O[C@@H](N3C=NC4=C3N=CN=C4N)[C@H](O)[C@@H]1O)C1=C(N2)C(=O)NC(=O)N1
- Phenyl Hexanoyl CoA Phe C160CoA (MNXM1094001; biggM:phxacoa)
- FAD (MNXM1364149; chebi:57692), C27H33N9O15P2, charge 0, SMILES CC1=CC2=C(C=C1C)N(C[C@H](O)[C@H](O)[C@H](O)COP(=O)(O)OP(=O)(O)OC[C@H]1O[C@@H](N3C=NC4=C3N=CN=C4N)[C@H](O)[C@@H]1O)C1=NC(=O)NC(=O)C1=N2

The same reaction in each source database:
- BiGG ACOAD16f (Acyl CoA dehydrogenase Phenylhexanoyl CoA): Flavin adenine dinucleotide reduced + Phenyl hexa 2 enoyl CoA = Flavin adenine dinucleotide oxidized + Phenyl Hexanoyl CoA  Phe C160CoA
